TIGAR (Homo sapiens): relations recorded in Comparative Toxicogenomics Database
This database curates links between chemicals and genes. Its gene-to-gene pairs are inferred by rule, often only because both genes are linked to the same chemical, so the cited papers may not show a direct effect.

TIGAR has its expression controlled by NOG [PMID 27188386]; PIK3CA [PMID 20453058]; TP53 [PMID 15016801, 16140933, 16839880, 21042727, 24383451, 26652033].
TIGAR has its state changed by ABCC1 [PMID 12018890, 23052202, 26598702]; AQP7 [PMID 11972053, 32406909]; AQP9 [PMID 11972053, 15336539, 16968895, 19100828, 19341753, 23563754 and 3 more]; AS3MT [PMID 28537708, 32406909]; CSF3 [PMID 22940758, 26598702]; CTSL [PMID 23968587, 32406909]; GSTO1 [PMID 16930657, 32406909]; OGA; PNP [PMID 12928150, 19248796, 32406909]; SLC2A1 [PMID 17064664, 26598702]; SLCO1B1 [PMID 16479312, 32406909].
TIGAR is affected by (-)-demecolcine [PMID 23649840]; (S)-colchicine [PMID 24211769]; 2,2',4,4'-Tetrabromodiphenyl ether [PMID 31675489]; 2,4,6-tribromophenol [PMID 31675489]; 3,3',5,5'-tetrabromobisphenol A [PMID 31675489]; 5-fluorouracil; Arsenic Trioxide [PMID 26598702]; Bisphenol B [PMID 34186270]; Enterolactone [PMID 19167446]; FR900359 [PMID 37730182]; Resveratrol [PMID 23557933]; Vincristine [PMID 23649840]; adefovir pivoxil [PMID 25596134]; adenine [PMID 24211769]; aflatoxin B1 [PMID 20106945, 21632981, 21641981, 22100608, 27153756]; aristolochic acid A [PMID 33212167]; arsenite(3-) [PMID 32406909]; benzo[a]pyrene [PMID 20106945, 21632981, 21871943, 22316170, 26238291, 32234424]; benzo[a]pyrene diol epoxide I [PMID 26238291]; bisphenol A [PMID 31675489, 34186270]; bisphenol F [PMID 34186270]; cadmium atom [PMID 35301059]; cadmium dichloride [PMID 25596134]; carbamazepine [PMID 25979313]; chloroacetaldehyde [PMID 25596134].
TIGAR is affected by cidofovir anhydrous [PMID 25596134]; cisplatin [PMID 21532991, 25450742, 25596134]; clodronic acid [PMID 25596134]; copper(II) sulfate [PMID 19549813]; coumestrol [PMID 19167446]; cyclosporin A [PMID 20106945, 25562108, 25596134, 27989131]; decabromodiphenyl ether [PMID 31675489]; dicrotophos [PMID 28302478]; dimethylarsinous acid [PMID 20886546]; dioxygen [PMID 25596134]; dorsomorphin [PMID 27188386]; doxorubicin [PMID 29803840]; enzyme inhibitor [PMID 23301498]; ethyl methanesulfonate [PMID 23649840]; formaldehyde [PMID 23649840]; hydrogen peroxide [PMID 20044591]; ifosfamide [PMID 25596134]; ivermectin [PMID 32959892]; methotrexate [PMID 21678067]; methoxyacetic acid [PMID 15103026]; methyl methanesulfonate [PMID 23649840]; nickel atom [PMID 24768652, 25583101]; niclosamide [PMID 36318118]; paracetamol [PMID 22230336]; phenylmercury acetate [PMID 26272509, 27188386].
TIGAR is affected by potassium bromate [PMID 30559759]; progesterone [PMID 18037150]; promegestone [PMID 15103026]; propanal [PMID 26079696]; quercetin [PMID 21632981]; reactive oxygen species [PMID 21042727]; rotenone [PMID 29955902, 33512557]; sodium arsenite [PMID 34032870]; tamoxifen [PMID 22041887]; testosterone [PMID 33359661]; tunicamycin [PMID 22378314, 29453283]; valproic acid [PMID 23179753, 25979313]; zoledronic acid [PMID 25596134].
TIGAR is in a complex with G3BP1.